The biochemical mechanisms underlying LTP at thalamo-LA synapses
The NO-cGMP-PKG Signaling Pathway Coordinately Regulates ERK and ERK-Driven Gene Expression at Pre- and Postsynaptic Sites Following LTP-Inducing Stimulation of Thalamo-Amygdala Synapses. Junli Ping, et al. Neural Plast. 2010;2010:540940. PMC3065048, F10

A model of the biochemical mechanisms underlying LTP at thalamo-LA synapses. See text for details

Possible Homo sapiens genes, matched automatically to the figure's text: DYNLL1, MAPK1, MAPK3, MAPK11, MAPK12, MAPK13, MAPK14, MAPK8, MAPK9, MAPK10, EPHB2, ARC, NOL3, FOS, EGR1, ANTXR2
